Lynestrenol (JAN/USAN)
KEGG drug D01580

Properties
- Formula: C20H28O
- Exact mass: 284.2140
- Mol weight: 284.43

Efficacy
- Contraceptive, Progesterone receptor agonist

Targets
- NR3C3 (PGR)

Pathways of the targets
- Oocyte meiosis (hsa04114)
- Progesterone-mediated oocyte maturation (hsa04914)
- Estrogen signaling pathway (hsa04915)

Interactions
- Drug interaction

Class
- Hormonal agent
- DG02004  Progesterone
- DG01666  Progesterone receptor agonist

Classification
- Anatomical Therapeutic Chemical (ATC) classification > G GENITO URINARY SYSTEM AND SEX HORMONES > G03 SEX HORMONES AND MODULATORS OF THE GENITAL SYSTEM > G03A HORMONAL CONTRACEPTIVES FOR SYSTEMIC USE > G03AC Progestogens > G03AC02 Lynestrenol
- Anatomical Therapeutic Chemical (ATC) classification > G GENITO URINARY SYSTEM AND SEX HORMONES > G03 SEX HORMONES AND MODULATORS OF THE GENITAL SYSTEM > G03D PROGESTOGENS > G03DC Estren derivatives > G03DC03 Lynestrenol
- Drug groups > Hormonal agent > DG02004  Progesterone
- Drug groups > Hormonal agent > DG01666  Progesterone receptor agonist
- Target-based classification of drugs > Nuclear receptors > Estrogen like receptors > 3-Ketosteroid receptor > NR3C3 (PGR)

Comment
- Progestin
- Same as: C13037
- ATC code: G03AC02 G03DC03

Cross-references
- CAS: 52-76-6
- PubChem: 7848643
- LigandBox: D01580
- NIKKAJI: J4.134C
